Exosomes possess neutrophil degranulation and cornification as suggested pathways
Putative Wound Healing Induction Functions of Exosomes Isolated from IMMUNEPOTENT CRP. Paola Leonor García Coronado, et al. Int J Mol Sci. 2023 May;24(10). PMC10218804, F5

Exosomes possess neutrophil degranulation and cornification as suggested pathways. Based on proteins overexpressed in exosomes (target) relative to proteins present in the ICRP (background), 1–100% abundance ratio in a model of Homo sapiens (p < 1 × 105)
